Organism: Homo sapiens
Category: Protein Pathway / Kinase Signaling; Cellular Response

Regulation
PIP2(16:0/20:3(8Z,11Z,14Z)) activates (+) [Protein kinase C alpha type:protein kinase C beta]
[P2Y purinoceptor 2:1-phosphatidylinositol 4,5-bisphosphate phosphodiesterase gamma-1] activates (+) PIP2(16:0/20:3(8Z,11Z,14Z))
Inositol 1,4,5-trisphosphate activates (+) Calcium
Water activates (+) PIP2(16:0/20:3(8Z,11Z,14Z))
PIP2(16:0/20:3(8Z,11Z,14Z)) activates (+) Inositol 1,4,5-trisphosphate
Calcium activates (+) Protein-tyrosine kinase 2-beta (PTK2B)
Ionomycin activates (+) Calcium

Proteins
Protein kinase C beta type (PRKCB, P05771); Protein-tyrosine kinase 2-beta (PTK2B, Q14289); 1-phosphatidylinositol 4,5-bisphosphate phosphodiesterase gamma-1 (PLCG1, P19174); Protein kinase C alpha type (PRKCA, P17252); P2Y purinoceptor 2 (P2RY2, P41231)

Metabolites
Calcium; Inositol 1,4,5-trisphosphate; Ionomycin; PIP2(16:0/20:3(8Z,11Z,14Z)); Water

Description
Ionomycin is an ionophore, a compound that binds calcium ions reversibly, and is used to transport calcium ions across the cell’s plasma membrane, increasing cellular calcium concentration. This increased concentration activates the protein-tyrosine kinase 2-beta, which is responsible for regulation of actin in the cell’s cytoskeleton, as well as cell movement, polarization, adhesion and spreading. It is also important for B-cells and T-cells to migrate and spread. When the P2Y purinoceptor 2 is activated on the cell surface, it activates 1-phosphatidylinositol 4,5-bisphosphate phosphodiesterase gamma-1 (PLCG1), an enzyme that is responsible for regulating the conversion of phosphatidylinositol (PIP2) into inositol 1,4,5-trisphosphate (IP3) and diacylglycerol (DG). IP3 then activates an IP3 sensitive calcium channel, increasing the concentration of intracellular calcium. The calcium can activate protein-tyrosine kinase 2-beta, and can also activate protein kinase C. DG also works to activate protein kinase C in the cell. Phorbal esters are compounds found in certain families of plants, and are found to promote tumor growth. As such, they are commonly used in research. In this pathway, they are shown to activate protein kinase C in the same way as calcium does, as well as mimicking the action of DG. Phorbal esters, in conjunction with ionomycin, are used in this case to study the cellular response to DAG and calcium signalling without needing the cells to undergo other stimulation, mimicking things like T-cell activation easily.

References
PMID 12384442, PMID 12711617, PMID 8159738, PMID 7809171, PMID 14702039, PMID 2167438, PMID 11780052

Pathway: Ion Channel and Phorbal Esters Signaling Pathway (SMP0090032, PW091052)